EC 4.2.3.182: pristinol synthase (BRENDA)

Protein in Streptomyces pristinaespiralis: SSDG_01120 (B5H7H3) [Klapschinski 2016]
Natural substrates and products in Streptomyces pristinaespiralis: (2E,6E)-farnesyl diphosphate + H2O -> (+)-(2S,3R,9R)-pristinol + diphosphate [Klapschinski 2016]; possible reaction mechanisms start with the cyclization of farnesyl diphosphate to the humulyl cation, a 1,2-hydride shift, and capture with water to (R)-hyemalol. No substrates: geranyl diphosphate and geranylgeranyl diphosphate [Klapschinski 2016]
Cloning in Streptomyces pristinaespiralis: expression in Escherichia coli [Klapschinski 2016]
Names used in Streptomyces pristinaespiralis: pentalenene synthase [Klapschinski 2016]

Protein in Streptomyces pristinaespiralis ATCC 25 486: SSDG_01120 (B5H7H3) [Klapschinski 2016]
Natural substrates and products in Streptomyces pristinaespiralis ATCC 25 486: (2E,6E)-farnesyl diphosphate + H2O -> (+)-(2S,3R,9R)-pristinol + diphosphate [Klapschinski 2016]; possible reaction mechanisms start with the cyclization of farnesyl diphosphate to the humulyl cation, a 1,2-hydride shift, and capture with water to (R)-hyemalol. No substrates: geranyl diphosphate and geranylgeranyl diphosphate [Klapschinski 2016]

References:
[Klapschinski 2016] Klapschinski, T.A.; Rabe, P.; Dickschat, J.S. Pristinol, a sesquiterpene alcohol with an unusual skeleton from Streptomyces pristinaespiralis (2016), Angew. Chem. Int. Ed. Engl., 55, 10141-10144 .